Relations of Homo sapiens PRKCQ in Comparative Toxicogenomics Database, through Pathway Commons
Gene-to-gene relations here were derived automatically, often by joining two papers through a shared chemical. They need not mean that one gene acts on the other.

PRKCQ has its expression controlled by IL1A.
PRKCQ is affected by 17beta-estradiol [PMID 20660070]; 2,3,7,8-tetrachlorodibenzodioxine [PMID 15691325, 20561557]; Aflatoxin B2 alpha [PMID 30157460]; Arsenic [PMID 25304211, 28823652]; CGP 52608 [PMID 28238834]; Copper [PMID 30911355]; L-ascorbic acid [PMID 16443354]; N(alpha)-methyl-L-tryptophan [PMID 31054353]; Nor-9-carboxy-delta9-THC [PMID 30521419]; Vanadium [PMID 19000753]; aflatoxin B1 [PMID 30157460]; all-trans-retinoic acid [PMID 16443354]; aristolochic acid A [PMID 33212167]; benzo[a]pyrene [PMID 21569818, 21871943, 27901495]; benzo[e]pyrene [PMID 30157460]; chelator [PMID 30911355]; cisplatin [PMID 27392435]; cyclosporin A [PMID 27989131]; entinostat [PMID 27188386]; ionomycin [PMID 16241859]; methapyrilene [PMID 30157460]; nickel atom [PMID 24768652, 25583101]; niclosamide [PMID 22576131]; paracetamol [PMID 17093179]; phorbol 13-acetate 12-myristate [PMID 16241859].
PRKCQ is affected by pomalidomide [PMID 16241859]; progesterone [PMID 20660070]; quercetin [PMID 15309432, 16532021]; rottlerin [PMID 15691325]; sodium arsenite [PMID 28589171]; temozolomide [PMID 31758290]; tert-butyl hydroperoxide [PMID 27509014]; trichostatin A [PMID 27188386]; valproic acid [PMID 23179753, 24383497, 25979313].
PRKCQ is in a complex with RORA; VAV1.